N-acetylglutamylphosphate reductase (N-acetyl-gamma-glutamyl-phosphate reductase, argC, UniProt A6UZG3)

Organism: Pseudomonas paraeruginosa PA7
EC: 1.2.1.38

Reactions catalysed
N-Acetyl-L-glutamyl 5-phosphate + NADPH + Hydrogen Ion => N-Acetyl-L-glutamate 5-semialdehyde + NADP + Phosphate
N-Acetyl-L-glutamyl 5-phosphate + NADPH + Hydrogen Ion => N-Acetyl-L-glutamate 5-semialdehyde + Phosphate + NADP

Function
Catalyzes the NADPH-dependent reduction of N-acetyl-5-glutamyl phosphate to yield N-acetyl-L-glutamate 5-semialdehyde.